A biochemical reaction

[Equation]
trans,trans-Farnesyl diphosphate + H2O <=> Kunzeaol + Diphosphate

[Compounds]
H2O (C00001, H2O)
Diphosphate (C00013, H4P2O7)
trans,trans-Farnesyl diphosphate (C00448, C15H28O7P2)
Kunzeaol (C20576, C15H26O)

[Substrate-product pairs]
trans,trans-Farnesyl diphosphate / Kunzeaol (RC03163)

The reaction described above: (2E,6E)-farnesyl-diphosphate diphosphate-lyase (kunzeaol forming)
KEGG reaction R10493

[Enzymes]
kunzeaol synthase (EC 4.2.3.143)

[Cross-references]
RHEA: 36066
